Organism: Bos taurus
Type: enzyme
EC: 4.1.1.32, 2.7.11.-
General function: Energy production and conversion
Specific function: Catalyzes the conversion of oxaloacetate (OAA) to phosphoenolpyruvate (PEP), the rate-limiting step in the metabolic pathway that produces glucose from lactate and other precursors derived from the citric acid cycle.

Reactions
Guanosine triphosphate + Oxalacetic acid <=> Guanosine diphosphate + Phosphoenolpyruvic acid + Carbon dioxide

Associated metabolites
Oxalacetic acid; Phosphoenolpyruvic acid; Manganese

Pathways
Carbohydrate biosynthesis; Gluconeogenesis (SMP0087223); Pyruvate Metabolism (SMP0087231)

Protein: Phosphoenolpyruvate carboxykinase, cytosolic [GTP] (gene PPCK1, UniProt Q8HYZ4, BMDBP00617)